Organism: Arabidopsis thaliana
Source: AraCyc 15.0

Reactions in order:
1. D-glucopyranose 6-phosphate <=> β-D-fructofuranose 6-phosphate (EC 5.3.1.9)
   enzyme: AT5G42740.1, encoded by AT5G42740.1
   enzyme: glucose-6-phosphate isomerase, encoded by PGI1 (AT4G24620.1); evidence: computational
   enzyme: phosphoglucose isomerase, encoded by PGI1 (AT4G24620.1); evidence: experimental, PMID 10806248
2. β-D-fructofuranose 6-phosphate <=> D-mannopyranose 6-phosphate (EC 5.3.1.8)
   enzyme: mannose-6-phosphate isomerase, encoded by AT3G02570.1, AT1G67070.1; evidence: computational, experimental, PMID 18755683
3. D-mannopyranose 6-phosphate => α-D-mannose 1-phosphate (EC 5.4.2.8)
   enzyme: phosphomannomutase, encoded by AT5G17530.4, AT1G70820.1; evidence: computational
   enzyme: phosphomannomutase, encoded by AT2G45790.1; activated by α-glucose 1,6-bisphosphate; Km α-D-mannose 1-phosphate 29.7 µM; evidence: computational, experimental, PMID 17217471. Note: The Arabidopsis PMM gene was able to functional complement a yeast PMM mutant. In vitro assay of its recombinant protein indicated the enzyme required a hexose bisphosphate activator, glucose-1,6-bisphosphate. The enzyme is specific for converting mannose-1-phosphate to mannose-6-phosphate. Its activity in converting glucose-1-phosphate was 10-times slower than that of mannose-1-phosphate. Over-expression of the gene in Arabidopsis only slightly increased ascorbate content.
4. H+ + α-D-mannose 1-phosphate + GTP => GDP-α-D-mannose + diphosphate (EC 2.7.7.13)
   enzyme: GDP-D-mannose pyrophosphorylase, encoded by VTC1 (AT2G39770.1); evidence: experimental, PMID 10097187
   enzyme: mannose-1-phosphate guanylyltransferase, encoded by AT1G74910.1, AT2G04650.1, AT4G30570.1, AT3G55590.1; evidence: computational

Genes (12): AT5G42740, PGI1, MEE31, DIN9, AT5G17530, PMM, AT1G70820, CYT1, AT1G74910, AT2G04650, AT4G30570, AT3G55590

This is the pathway GDP-mannose biosynthesis

Identifier: PWY-5659
Pathway class: GDP-sugar Biosynthesis
Linked pathways: β-D-fructofuranose 6-phosphate -> sucrose degradation III (sucrose invertase); GDP-α-D-mannose -> GDP-L-fucose biosynthesis I (from GDP-D-mannose) -> GDP-L-galactose biosynthesis
Evidence: experimental
References: PMID 10097187

Summary:
General Information:

Most of the carbon fixed by higher plants is used in the the synthesis of the cell wall. In addition, smaller amounts are also incorporated into a variety of glycosylated molecules, such as glycoproteins, proteoglycans and glycolipids. The enzymes involved in the synthesis of these molecules are known as glycosyltransferases, which utilize nucleoside 5'-diphospho-sugars (also known as or NTP-sugars, sugar nucleotides or nucleotide sugars) as donor substrates. Two of the major points of synthesis of NTP-sugars are the synthesis of UDP-D-glucose and GDP-α-D-mannose, from which most other NTP-sugars are derived.

GDP-α-D-mannose is synthesized from α-D-mannose 1-phosphate and GTP by a GDP-mannose pyrophosphorylase. GDP-mannose is a precursor for a number of other GDP-sugars including GDP-L-fucose and GDP-β-L-galactose, the latter being involved in ascorbic acid (vitamin C) biosynthesis (see L-ascorbate biosynthesis I (L-galactose pathway)). Furthermore, GDP-mannose is important for the addition of mannose residues to cell wall molecules [PMID 11226227], as well as a precursor of GDP-fucose (see GDP-L-fucose biosynthesis I (from GDP-D-mannose)), which is used to add fucose residues [PMID 10373113, 11226227].
